MNXR194453: reaction in the MetaNetX namespace

Reaction: octanoyl-CoA (MNXM1093479) + hexan-1-ol (MNXM18358) = CoA (MNXM727276) + hexyl octanoate (MNXM99737)
Mass and charge balanced.
Compounds:
- octanoyl-CoA (MNXM1093479; chebi:57386), C29H46N7O17P3S, charge -4, SMILES CCCCCCCC(=O)SCCNC(=O)CCNC(=O)[C@H](O)C(C)(C)COP(=O)([O-])OP(=O)([O-])OC[C@H]1O[C@@H](N2C=NC3=C2N=CN=C3N)[C@H](O)[C@@H]1OP(=O)([O-])[O-]
- hexan-1-ol (MNXM18358; chebi:87393), C6H14O, charge 0, SMILES CCCCCCO
- CoA (MNXM727276; chebi:57287), C21H32N7O16P3S, charge -4, SMILES CC(C)(COP(=O)([O-])OP(=O)([O-])OC[C@H]1O[C@@H](N2C=NC3=C2N=CN=C3N)[C@H](O)[C@@H]1OP(=O)([O-])[O-])[C@@H](O)C(=O)NCCC(=O)NCCS
- hexyl octanoate (MNXM99737; chebi:87490), C14H28O2, charge 0, SMILES CCCCCCCC(=O)OCCCCCC

The same reaction in each source database:
- Rhea 65528: hexan-1-ol + octanoyl-CoA = hexyl octanoate + CoA
